Target: ENOX1
Organism: Homo sapiens
Identifier: Q8TC92
Protein name: Ecto-NOX disulfide-thiol exchanger 1

Regulation collected from pathway and interaction resources:
AR (Androgen receptor) regulates transcription of ENOX1 [HTRIdb; PMID 20610535]
NRF1 (Nuclear respiratory factor 1) induces transcription of ENOX1 [ExTRI, NTNU.Curated, SIGNOR; PMID 23939472]
Binding partners, no direction known: EEF1G [HPRD, SPIKE; PMID 16169070]; EIF6 [HPRD, SPIKE; PMID 16169070]; ENOX2 [HPRD, SPIKE; PMID 16189514]; LNX1 [HPRD, HuRI, IntAct, SPIKE; PMID 16189514, 32296183]; NIF3L1 [HPRD, SPIKE; PMID 16189514]; SULT1E1 [HPRD, SPIKE; PMID 16189514]; TRIM43 [HuRI, IntAct; PMID 25416956, 32296183]; ZBTB16 [HPRD, SPIKE; PMID 16189514]; ZMYND19 [HuRI, IntAct; PMID 25416956, 32296183]

Intercellular roles and location: ecm, extracellular, intracellular, plasma membrane, secreted